Pathway figure: Establishment and Dysfunction of the Blood-Brain Barrier
Paper: Establishment and Dysfunction of the Blood-Brain Barrier. Zhen Zhao, et al. Cell. ;163(5):1064-1078. PMC4655822, F3
Automatic matches of the figure's words to Homo sapiens gene names (unchecked): LRP1, PDGFRB, CDH2, CDH5, MFSD2A

Caption: Endothelial cells are connected with each other through the tight junction (TJ), adherens junction (AJ) and gap junction (GJ) proteins. In the TJs, occludin, claudins and junctional adhesion molecules (JAMs) form a impermeable barrier to fluids and are connected to F-actin filaments by the zonula occludens ZO-1, ZO-2 and ZO-3 multi-domain scaffolding proteins of the membrane-associated guanylate kinase family. GJs formed by connexin hemichannels are specialized for direct intercellular communications. AJs are formed by homotypic binding of VE-cadherin, platelet endothelial cell adhesion molecule-1 (PECAM-1) and Nectin. Catenins link VE-cadherin to F-actin, while nectin is secured to F-actin by afadin.Pericytes communicate with the endothelial cells via growth factor-mediated signaling (unidirectional or bidirectional), adhesion via N-cadherin homotypic binding and GJs. Pericyte can modulate BBB permeability by regulating gene expression in the endothelial cells resulting in upregulation of TJ proteins, inhibition of bulk flow transcytosis and upregulation of brain endothelial specific docosahexaenoic acid (DHA) transporter, a major facilitator domain-containing protein 2A (MFSD2a). Both endothelial cells and pericytes are embedded in the basement membrane (BM) and anchored to BM via integrins. PDGF-BB, platelet-derived growth factor BB; PDGFRβ, platelet-derived growth factor receptor-β.Astrocytes regulate expression of matrix metallo-proteinase-9 (MMP-9) in pericytes by secreting apolipoprotein E (ApoE). ApoE3, but not ApoE4, binds to the low density lipoprotein receptor-related protein 1 (LRP1) in peri-cytes, which suppresses the proinflammatory cyclophilin A (CypA)-nuclear factor-κB (NFκB)-MMP-9 pathway and degradation of TJ and BM proteins causing BBB breakdown. Astrocytes signal endothelial cells by Src-suppressed C-kinase substrate (SSeCKS) to increase TJ protein expression. Neural activity-dependent glutamate release increases [Ca2+] in the astrocytic endfeet, which regulates vascular tone. The GJs connect the adjacent astrocytic endfeet. Glucose gets into the brain via the endothelial Glut1 transporter and is taken up by neurons via Glut3. Glucose is taken up by astrocytes mainly by Glut2 and is metabolized to lactate, which is exported to neurons by the monocarboxylic MCT1 and MCT4 transporters.
